Reaction: H2O + Digalactosylceramide <-> alpha-D-Galactose + Galactosylceramide (SABIO-RK)

Homo sapiens: alpha-galactosidase (EC 3.2.1.22).
  H2O + Digalactosylceramide => alpha-D-Galactose + Galactosylceramide; pH 4.1, 37 °C; Vmax 1.817e-05 ± 1.167e-06 mol s^-1 g^-1, concentration(Digalactosylceramide) 5e-05 to 0.001 M, Km(Digalactosylceramide) 0.00031 ± 5e-05 M